Caption: Autophagy in HIV-1 infection. Left) HIV-1 replication requires early autophagic events for its replication [], perhaps because the autophagosomal membrane provides a scaffold for virion assembly. Incomplete, or fully formed virions that enter the cell via endocytosis [], could be degraded by the autophagy (xenophagy) pathway. However, HIV-1 can inhibit the late stage of autophagy to avoid the digestion of virions within autolysosomes. Right) Autophagy is a crucial component of innate and adaptive immune responses to HIV-1 infection. Autophagy is required for the TLR7-mediated signaling of interferon-alpha (IFN-α) production by plasmacytoid dendritic cells (innate immunity) in response to HIV []. Autophagy also contributes to proteolytic processing for the presentation of HIV-1 peptides in the context of MHC class II (adaptive immunity).
Paper: Dual role of autophagy in HIV-1 replication and pathogenesis. M Scott Killian. AIDS Res Ther. 2012;9:16-16. PMC3514335, F3
Pathway figure: Autophagy in HIV-1 infection
